Galactarate degradation in Escherichia coli O7:K1 (strain IAI39 / ExPEC)

Class: Carbohydrate acid metabolism

Sub-pathway: D-glycerate from galactarate
Step 2 of 3: 5-keto-4-deoxy-D-glucarate aldolase, gene garL (ECIAI39_3625), UniProt B7NJZ1, EC 4.1.2.20
  5-dehydro-4-deoxy-D-glucarate = 2-hydroxy-3-oxopropanoate + pyruvate [RHEA:27726]
  2-dehydro-3-deoxy-D-glucarate = 2-hydroxy-3-oxopropanoate + pyruvate [RHEA:10268]
  D-glyceraldehyde + 3-hydroxypyruvate = 2-dehydro-D-gluconate [RHEA:80043]
  D-glyceraldehyde + 3-hydroxypyruvate = 2-dehydro-D-galactonate [RHEA:80051]
  D-glyceraldehyde + pyruvate = 2-dehydro-3-deoxy-L-galactonate [RHEA:80055]
  2-dehydro-3-deoxy-D-gluconate = D-glyceraldehyde + pyruvate [RHEA:35583]
  Cofactors: Mg(2+)
  Evidence for the pathway: by sequence model
